alpha-N-Peptidyl-L-glutamine
KEGG compound C03905

[Properties]
- Formula: C9H14N4O5R2(C2H2NOR)n

[Reactions]
- alpha-N-Peptidyl-L-glutamine + H2O <=> alpha-N-Peptidyl-L-glutamate + Ammonia (R04341, EC 3.5.1.43)

[Comment]
- Generic compound in reaction hierarchy

[Cross-references]
- PubChem: 6636
- ChEBI: 16376
